Causal activity model. Organism: Mus musculus.

1. gamma-glutamyl carboxylase activity, enabled by Ggcx [mutant phenotype: PMID 17327402]
   menaquinone-4 => 2,3-epoxymenatetrenone
   occurs in: endoplasmic reticulum lumen [PMID 17327402]
   part of: peptidyl-glutamic acid carboxylation (part of protein maturation) [PMID 17327402]
   is causally upstream of, positive effect (+) step 2 (endoplasmic reticulum to Golgi vesicle-mediated transport)

2. endoplasmic reticulum to Golgi vesicle-mediated transport
   ends in: Golgi lumen (part of trans-Golgi network)
   part of: protein maturation
   starts from: endoplasmic reticulum lumen
   is causally upstream of, positive effect (+) step 3 (Furin signal peptidase activity)

3. signal peptidase activity, enabled by Furin [direct assay, sequence orthology: PMID 26416966, PMID 8473289]
   occurs in: Golgi lumen (part of trans-Golgi network) [PMID 7499343]
   part of: protein maturation (part of protein maturation) [PMID 26416966, PMID 8473289]

Gene products: Furin, Ggcx

Model: Protein maturation 1 (mouse)
wasDerivedFrom: gomodel:R-HSA-159740 [IRI]
wasDerivedFrom: gomodel:R-HSA-159763 [IRI]
wasDerivedFrom: gomodel:R-HSA-159782 [IRI]